Organism: Homo sapiens
Category: Metabolite Pathway / Drug Action

Summary
Methyclothiazide (also known as Enduron or Methyclothiazid) is an organic compound that used for diuretic. It can inhibit the solute carrier family 12 member 3 (also known as sodium-chloride symporter) in the nephron to prevent water reabsorption. Solute carrier family 12 member 3 is also used for sodium reabsorption that count for 5% of total amount. Solute carrier family 12 member 3 transports chloride and sodium from lumen to epithelial cell, and sodium/potassium ATPases facilitate the export of sodium to basolateral interstitium to provide sodium gradient that will increase the osmolarity in interstitium, which lead to establishment of osmotic gradient for water reabsorption.

Proteins
Sodium/potassium-transporting ATPase subunit alpha-3 (ATP1A3, P13637); Solute carrier family 22 member 2 (SLC22A2, O15244); ATPase, (Na+)/K+ transporting, beta 4 polypeptide (B7ZKV8); Chloride channel protein ClC-Ka (CLCNKA, P51800); Sodium/potassium-transporting ATPase subunit gamma (FXYD2, P54710); Large neutral amino acids transporter small subunit 2 (SLC7A8, Q9UHI5); Sodium/potassium-transporting ATPase subunit beta-3 (ATP1B3, P54709); Solute carrier family 12 member 6 (SLC12A6, Q9UHW9); Sodium- and chloride-dependent transporter XTRP3 (SLC6A20, Q9NP91); Solute carrier family 22 member 6 (SLC22A6, Q4U2R8); 4F2 cell-surface antigen heavy chain (SLC3A2, P08195); Y+L amino acid transporter 1 (SLC7A7, Q9UM01); Y+L amino acid transporter 2 (SLC7A6, Q92536); Sodium/potassium-transporting ATPase subunit beta-1 (ATP1B1, P05026); Amiloride-sensitive sodium channel subunit delta (SCNN1D, P51172); Solute carrier family 12 member 3 (SLC12A3, P55017); Amiloride-sensitive sodium channel subunit beta (SCNN1B, P51168); Sodium/potassium-transporting ATPase subunit beta-2 (ATP1B2, P14415); Excitatory amino acid transporter 3 (SLC1A1, P43005); Sodium/potassium-transporting ATPase subunit alpha-4 (ATP1A4, Q13733); Urea transporter 2 (SLC14A2, Q15849); Sodium/potassium-transporting ATPase subunit alpha-1 (ATP1A1, P05023); Sodium-coupled neutral amino acid transporter 4 (SLC38A4, Q969I6); Amiloride-sensitive sodium channel subunit alpha (SCNN1A, P37088); B(0,+)-type amino acid transporter 1 (SLC7A9, P82251); Neutral and basic amino acid transport protein rBAT (SLC3A1, Q07837); Large neutral amino acids transporter small subunit 1 (SLC7A5, Q01650); Mineralocorticoid receptor (NR3C2, P08235); Amiloride-sensitive sodium channel subunit gamma (SCNN1G, P51170); Sodium/potassium-transporting ATPase subunit alpha-2 (ATP1A2, P50993); Solute carrier family 12 member 1 (SLC12A1, Q13621)

Metabolites
Aldosterone; Chloride ion; Hydrogen carbonate; Imino acids; L-Amino acid; L-Cysteine; Large Neutral Amino Acids; Methyclothiazide; Organic Anion; Organic Cation; Potassium; Sodium; Urea

Steps
1. Transport: L-Cysteine [Extracellular Space] => L-Cysteine [Cytosol]; transporter: Neutral and basic amino acid transport protein rBAT/B(0,+)-type amino acid transporter 1 (SLC3A1, SLC7A9)
2. Transport: Organic Anion [Cytosol] => Organic Anion [Extracellular Space]; transporter: Solute carrier family 22 member 6 (SLC22A6)
3. Transport: Chloride ion [Cytosol] + Potassium [Cytosol] => Chloride ion [Extracellular Space] + Potassium [Extracellular Space]; transporter: Solute carrier family 12 member 6 (SLC12A6)
4. Transport: Sodium [Extracellular Space] + 2 Chloride ion [Extracellular Space] + Potassium [Extracellular Space] => 2 Chloride ion [Cytosol] + Potassium [Cytosol] + Sodium [Cytosol]; transporter: Solute carrier family 12 member 1 (SLC12A1)
5. Transport: Sodium [Extracellular Space] + Chloride ion [Extracellular Space] => Chloride ion [Cytosol] + Sodium [Cytosol]; transporter: Solute carrier family 12 member 3 (SLC12A3)
6. Transport: Chloride ion [Cytosol] => Chloride ion [Extracellular Space]; transporter: Chloride channel protein ClC-Ka (CLCNKA)
7. Transport: Imino acids [Extracellular Space] + Sodium [Extracellular Space] + Chloride ion [Extracellular Space] => Imino acids [Cytosol] + Chloride ion [Cytosol] + Sodium [Cytosol]; transporter: Sodium- and chloride-dependent transporter XTRP3 (SLC6A20)
8. Transport: 3 Sodium [Cytosol] + 2 Potassium [Extracellular Space] => 3 Sodium [Extracellular Space] + 2 Potassium [Cytosol]; transporter: Sodium/potassium ATPase (ATP1B2, ATP1A1, ATP1B1, FXYD2, ATP1A4, ATP1A2, ATP1B3, ATP1A3)
9. Transport: Organic Cation [Cytosol] => Organic Cation [Extracellular Space]; transporter: Solute carrier family 22 member 2 (SLC22A2)
10. Transport: Sodium [Extracellular Space] => Sodium [Cytosol]; transporter: Epithelial Sodium Channel (SCNN1G, SCNN1D, SCNN1B, SCNN1A)
11. Transport: Large Neutral Amino Acids [Cytosol] => Large Neutral Amino Acids [Extracellular Space]; transporter: SLC3A2/4F2hc Large neutral amino acids transporter small subunit 1 (SLC7A5, SLC3A2), SLC3A2/4F2hc Large neutral amino acids transporter small subunit 2 (SLC7A8, SLC3A2)
12. Transport: Sodium [Extracellular Space] + L-Amino acid [Extracellular Space] => L-Amino acid [Cytosol] + Sodium [Cytosol]; transporter: Excitatory amino acid transporter 3 (SLC1A1)
13. Transport: L-Amino acid [Cytosol] + Sodium [Cytosol] => Sodium [Extracellular Space] + L-Amino acid [Extracellular Space]; transporter: Sodium-coupled neutral amino acid transporter 4 (SLC38A4)
14. Transport: L-Amino acid [Cytosol] + Sodium [Cytosol] => Sodium [Extracellular Space] + L-Amino acid [Extracellular Space]; transporter: SLC3A2/4F2hc Y+L amino acid transporter 2 (SLC3A2, SLC7A6), SLC3A2/4F2hc Y+L amino acid transporter 1 (SLC7A7, SLC3A2)
15. Transport: Methyclothiazide [Cytosol] => Methyclothiazide [Extracellular Space]; transporter: Solute carrier family 22 member 6 (SLC22A6)
16. Transport: Hydrogen carbonate [Extracellular Space] => Hydrogen carbonate [Cytosol]
17. Transport: Hydrogen carbonate [Cytosol] => Hydrogen carbonate [Extracellular Space]
18. Transport: Urea [Cytosol] => Urea [Extracellular Space]; transporter: Urea transporter 2 (SLC14A2)
19. Transport: Urea [Extracellular Space] => Urea [Cytosol]; transporter: Urea transporter 2 (SLC14A2)

Regulation
Methyclothiazide inhibits (-) Solute carrier family 12 member 3 (SLC12A3)

Linked pathways
Transcription/Translation (SMP0000019) via Epithelial Sodium Channel, Sodium/potassium ATPase, Active Mineralocorticoid receptor (Homo sapiens)_Aldosterone

References
PMID 10653443, PMID 1092541, PMID 15644426, PMID 17502342, PMID 15914676, PMID 8812482, PMID 12112667, PMID 8528245, PMID 2430951, PMID 7536695, PMID 14702039, PMID 12953268, PMID 12539047, PMID 15174025

Pathway: Methyclothiazide Action Pathway (SMP0000081, PW000327)